Reaction: N-acetyl-D-galactosamine + a non glycosylated sugar acceptor = an N-acetyl-beta-D-galactosaminide + H2O
Not balanced or not checked.
Compounds:
- N-acetyl-D-galactosamine (MNXM1105933; chebi:28037), C8H15NO6, charge 0, SMILES CC(=O)N[C@H]1C(O)O[C@H](CO)[C@H](O)[C@@H]1O
- a non glycosylated sugar acceptor (MNXM147023; metacycM:Non-Glycosylated-sugar-Acceptors), H4O*, charge 0, SMILES [H]O[*]([H])([H])[H]
- an N-acetyl-beta-D-galactosaminide (MNXM738511; metacycM:beta-Acetylgalactosaminides), C8H14NO6*, charge 0, SMILES [*]OC1O[C@H](CO)[C@H](O)[C@H](O)[C@H]1NC(C)=O
- H2O (WATER; mnx:WATER), H2O, charge 0, SMILES [H]O[H]

The same reaction in each source database:
- MetaCyc: an N-acetyl-beta-D-galactosaminide + H2O => N-acetyl-D-galactosamine + a non glycosylated sugar acceptor

Names: beta-N-acetylgalactosaminidase
EC numbers: 3.2.1.53 (beta-N-acetylgalactosaminidase)
Source identifiers: MetaCyc 3.2.1.53-RXN
MetaNetX MNXR115381
